1-benzylpiperazine
Caenorhabditis elegans, Comparative Toxicogenomics Database, MeSH C006737

Effects on cell and tissue processes:
- 1-benzylpiperazine affects developmental process (PMID 31755144)
- 1-benzylpiperazine results in increased negative regulation of brood size (PMID 31755144)
- 1-benzylpiperazine results in increased negative regulation of reactive oxygen species biosynthetic process (PMID 31755144)
- 1-benzylpiperazine affects regulation of locomotion (PMID 31755144)
- 1-benzylpiperazine results in decreased sensitization, in Dopaminergic Neurons (PMID 31755144)
